L-erythro-7,8-dihydrobiopterin (Homo sapiens): relations recorded in Recon X
The pairs below are inferred automatically from reactions and complexes. Any citations are for those, not for the pair itself.

L-erythro-7,8-dihydrobiopterin is produced from 4a-hydroxytetrahydrobiopterin [PMID 1355046, 1988938, 10727395].
L-erythro-7,8-dihydrobiopterin is used to produce 4a-hydroxytetrahydrobiopterin [PMID 1355046, 1988938, 10727395].